Fluoxetine
Mytilus galloprovincialis, Comparative Toxicogenomics Database, MeSH D005473

Interactions in context:
- [Ibuprofen co-treated with Diclofenac co-treated with Fluoxetine] results in decreased expression of CAT mRNA (PMID 24630142)

Effects on cell and tissue processes:
- [Ibuprofen co-treated with Diclofenac co-treated with Fluoxetine co-treated with Copper] results in increased glutathione derivative biosynthetic process, in Gills (PMID 24630142)
- [Ibuprofen co-treated with Diclofenac co-treated with Fluoxetine co-treated with Copper] results in increased glutathione derivative biosynthetic process, in Digestive System (PMID 24630142)
- [Ibuprofen co-treated with Diclofenac co-treated with Fluoxetine] results in increased glutathione derivative biosynthetic process, in Gills (PMID 24630142)
- [Ibuprofen co-treated with Diclofenac co-treated with Fluoxetine] results in increased glutathione derivative biosynthetic process, in Digestive System (PMID 24630142)
- [Ibuprofen co-treated with Diclofenac co-treated with Fluoxetine co-treated with Copper] results in increased glutathione metabolic process, in Digestive System (PMID 24630142)
- [Ibuprofen co-treated with Diclofenac co-treated with Fluoxetine] results in increased glutathione metabolic process, in Gills (PMID 24630142)
- [Ibuprofen co-treated with Diclofenac co-treated with Fluoxetine] results in increased glutathione metabolic process, in Digestive System (PMID 24630142)
- [Ibuprofen co-treated with Diclofenac co-treated with Fluoxetine co-treated with Copper] results in increased lipid oxidation, in Gills (PMID 24630142)
- [Ibuprofen co-treated with Diclofenac co-treated with Fluoxetine co-treated with Copper] results in increased lipid oxidation, in Digestive System (PMID 24630142)
- [Ibuprofen co-treated with Diclofenac co-treated with Fluoxetine] results in increased lipid oxidation, in Gills (PMID 24630142)
- [Ibuprofen co-treated with Diclofenac co-treated with Fluoxetine] results in increased lipid oxidation, in Digestive System (PMID 24630142)
- [Ibuprofen co-treated with Diclofenac co-treated with Fluoxetine co-treated with Copper] results in decreased positive regulation of catalase activity, in Gills (PMID 24630142)
- [Ibuprofen co-treated with Diclofenac co-treated with Fluoxetine] results in increased positive regulation of catalase activity, in Digestive System (PMID 24630142)
- [Ibuprofen co-treated with Diclofenac co-treated with Fluoxetine] results in increased positive regulation of superoxide dismutase activity, in Gills (PMID 24630142)
- [Ibuprofen co-treated with Diclofenac co-treated with Fluoxetine] results in increased positive regulation of superoxide dismutase activity, in Digestive System (PMID 24630142)
- [Ibuprofen co-treated with Diclofenac co-treated with Fluoxetine co-treated with Copper] results in increased positive regulation of vitellogenesis, in Gonads (PMID 24630142)
- [Ibuprofen co-treated with Diclofenac co-treated with Fluoxetine] results in increased positive regulation of vitellogenesis, in Gonads (PMID 24630142)
